RHEA:76343: (2S)-2-isopropylmalate(in) + sulfate(out) = (2S)-2-isopropylmalate(out) + sulfate(in)

Left side:
- (2S)-2-isopropylmalate [(2S)-2-isopropylmalate(2−)] (inside): CHEBI:1178; formula C7H10O5, charge -2; SMILES CC(C)[C@@](O)(CC(=O)[O-])C(=O)[O-]
- sulfate (outside): CHEBI:16189; formula O4S, charge -2; SMILES O=S(=O)([O-])[O-]
Right side:
- (2S)-2-isopropylmalate [(2S)-2-isopropylmalate(2−)] (outside): CHEBI:1178; formula C7H10O5, charge -2; SMILES CC(C)[C@@](O)(CC(=O)[O-])C(=O)[O-]
- sulfate (inside): CHEBI:16189; formula O4S, charge -2; SMILES O=S(=O)([O-])[O-]
Reaction SMILES (left to right): CC(C)[C@@](O)(CC(=O)[O-])C(=O)[O-].O=S(=O)([O-])[O-]>>CC(C)[C@@](O)(CC(=O)[O-])C(=O)[O-].O=S(=O)([O-])[O-]
Status: approved, transport across a membrane, chemically balanced.
Specific form of: a dicarboxylate(in) + sulfate(out) = a dicarboxylate(out) + sulfate(in) (RHEA:76595)

Enzymes curated in Swiss-Prot (2 proteins, 2 organisms):
- Saccharomyces cerevisiae (strain ATCC 204508 / S288c) (Baker's yeast): OAC1, Mitochondrial oxaloacetate transport protein (P32332; physiological direction left-to-right and right-to-left; experimental; PMID:18682385)
- Schizosaccharomyces pombe (strain 972 / ATCC 24843) (Fission yeast): oac1, Mitochondrial oxaloacetate transport protein (Q9UTN1; physiological direction left-to-right and right-to-left; by similarity)

Literature: PMID:18682385
